PHC 4'-O-glucoside (cpd15114) in ModelSEED biochemistry

formula C21H22O11, charge 0, mass 450.0; SMILES O=C(/C=C/c1ccc(O)c(O)c1)c1c(O)cc(O[C@@H]2O[C@H](CO)[C@@H](O)[C@H](O)[C@H]2O)cc1O; InChIKey GZTXEEPKLNRIEL-LYXDKPSQSA-N

Synonyms: 2',3,4,4',6'-Pentahydroxychalcone 4'-O-beta-D-glucoside; 2',3,4,4',6'-Peptahydroxychalcone 4'-O-glucoside; 2-[3-(3,4-dihydroxyphenyl)prop-2-enoyl]-5-(beta-D-glucopyranosyloxy)-3-hydroxyphenolate

KEGG C16408; ChEBI 77622

Formed in:
- Eriodictyol chalcone => PHC 4'-O-glucoside (rxn07797)
- UDP-glucose + Eriodictyol chalcone => UDP + H+ + PHC 4'-O-glucoside (rxn39883)
- UDP-glucose + 2',3,4,4',6'-pentahydroxychalcone => UDP + H+ + PHC 4'-O-glucoside (rxn50275)
Consumed in:
- O2 + PHC 4'-O-glucoside => H2O + Bracteatin 6-O-glucoside (rxn07799, EC 1.21.3.6)
- O2 + 2 PHC 4'-O-glucoside => 2 H2O + 2 Aureusidin 6-O-glucoside (rxn07800, EC 1.21.3.6)
- O2 + PHC 4'-O-glucoside => H2O + bracteatin 6-O-beta-glucoside (rxn50269)